Reaction: 2-Aminobenzoyl-LQ + SP-3-nitrotyrosine-D = 2-Aminobenzoyl-LQSP-3-nitrotyrosine-D + H2O
Not balanced or not checked.

The same reaction in each source database:
- SABIO-RK: H2O + 2-Aminobenzoyl-LQSP-3-nitrotyrosine-D = 2-Aminobenzoyl-LQ + SP-3-nitrotyrosine-D

Names: papain
EC numbers: 3.4.22; 3.4.22.2 (papain)
Source identifiers: SABIO-RK 11837
MetaNetX MNXR130838
